# AT1G77570 regulon

Organism: Arabidopsis thaliana
Source: AGRIS AtRegNet

Activated targets (1):
- CESA4 (AT5G44030), cellulose synthase A4: direct, Kim et al.

Regulator gene: Winged helix-turn-helix transcription repressor DNA-binding protein
